Organism: Homo sapiens

Regulation collected from pathway and interaction resources:
BIRC6+RPS27A complex activates [this gene product] [SIGNOR; PMID 34199813]
BIRC6+UBA52 complex activates [this gene product] [SIGNOR; PMID 34199813]
BIRC6+UBB complex activates [this gene product] [SIGNOR; PMID 34199813]
BIRC6+UBC complex activates [this gene product] [SIGNOR; PMID 34199813]
CDK2 (Cyclin-dependent kinase 2) activates [this gene product] [SIGNOR; PMID 28655764]
RPS27A+UBE2A complex activates [this gene product] [SIGNOR; PMID 34199813]
RPS27A+UBE2B complex activates [this gene product] [SIGNOR; PMID 34199813]
RPS27A+UBE2C complex activates [this gene product] [SIGNOR; PMID 34199813]
RPS27A+UBE2D1 complex activates [this gene product] [SIGNOR; PMID 34199813]
RPS27A+UBE2D2 complex activates [this gene product] [SIGNOR; PMID 34199813]
RPS27A+UBE2D3 complex activates [this gene product] [SIGNOR; PMID 34199813]
RPS27A+UBE2D4 complex activates [this gene product] [SIGNOR; PMID 34199813]
RPS27A+UBE2E1 complex activates [this gene product] [SIGNOR; PMID 34199813]
RPS27A+UBE2E2 complex activates [this gene product] [SIGNOR; PMID 34199813]
RPS27A+UBE2E3 complex activates [this gene product] [SIGNOR; PMID 34199813]
RPS27A+UBE2G1 complex activates [this gene product] [SIGNOR; PMID 34199813]
RPS27A+UBE2G2 complex activates [this gene product] [SIGNOR; PMID 34199813]
RPS27A+UBE2H complex activates [this gene product] [SIGNOR; PMID 34199813]
RPS27A+UBE2I complex activates [this gene product] [SIGNOR; PMID 34199813]
RPS27A+UBE2J1 complex activates [this gene product] [SIGNOR; PMID 34199813]
RPS27A+UBE2J2 complex activates [this gene product] [SIGNOR; PMID 34199813]
RPS27A+UBE2K complex activates [this gene product] [SIGNOR; PMID 34199813]
RPS27A+UBE2L3 complex activates [this gene product] [SIGNOR; PMID 34199813]
RPS27A+UBE2L5 complex activates [this gene product] [SIGNOR; PMID 34199813]
RPS27A+UBE2L6 complex activates [this gene product] [SIGNOR; PMID 34199813]
RPS27A+UBE2M complex activates [this gene product] [SIGNOR; PMID 34199813]
RPS27A+UBE2N complex activates [this gene product] [SIGNOR; PMID 34199813]
RPS27A+UBE2NL complex activates [this gene product] [SIGNOR; PMID 34199813]
RPS27A+UBE2Q1 complex activates [this gene product] [SIGNOR; PMID 34199813]
RPS27A+UBE2Q2 complex activates [this gene product] [SIGNOR; PMID 34199813]
RPS27A+UBE2R2 complex activates [this gene product] [SIGNOR; PMID 34199813]
RPS27A+UBE2S complex activates [this gene product] [SIGNOR; PMID 34199813]
RPS27A+UBE2T complex activates [this gene product] [SIGNOR; PMID 34199813]
RPS27A+UBE2U complex activates [this gene product] [SIGNOR; PMID 34199813]
RPS27A+UBE2V1 complex activates [this gene product] [SIGNOR; PMID 34199813]
RPS27A+UBE2V2 complex activates [this gene product] [SIGNOR; PMID 34199813]
RPS27A+UBE2W complex activates [this gene product] [SIGNOR; PMID 34199813]
RPS27A+UBE2Z complex activates [this gene product] [SIGNOR; PMID 34199813]
UBA52+UBE2A complex activates [this gene product] [SIGNOR; PMID 34199813]
UBA52+UBE2B complex activates [this gene product] [SIGNOR; PMID 34199813]
UBA52+UBE2C complex activates [this gene product] [SIGNOR; PMID 34199813]
UBA52+UBE2D1 complex activates [this gene product] [SIGNOR; PMID 34199813]
UBA52+UBE2D2 complex activates [this gene product] [SIGNOR; PMID 34199813]
UBA52+UBE2D3 complex activates [this gene product] [SIGNOR; PMID 34199813]
UBA52+UBE2D4 complex activates [this gene product] [SIGNOR; PMID 34199813]
UBA52+UBE2E1 complex activates [this gene product] [SIGNOR; PMID 34199813]
UBA52+UBE2E2 complex activates [this gene product] [SIGNOR; PMID 34199813]
UBA52+UBE2E3 complex activates [this gene product] [SIGNOR; PMID 34199813]
UBA52+UBE2G1 complex activates [this gene product] [SIGNOR; PMID 34199813]
UBA52+UBE2G2 complex activates [this gene product] [SIGNOR; PMID 34199813]
UBA52+UBE2H complex activates [this gene product] [SIGNOR; PMID 34199813]
UBA52+UBE2I complex activates [this gene product] [SIGNOR; PMID 34199813]
UBA52+UBE2J1 complex activates [this gene product] [SIGNOR; PMID 34199813]
UBA52+UBE2J2 complex activates [this gene product] [SIGNOR; PMID 34199813]
UBA52+UBE2K complex activates [this gene product] [SIGNOR; PMID 34199813]
UBA52+UBE2L3 complex activates [this gene product] [SIGNOR; PMID 34199813]
UBA52+UBE2L5 complex activates [this gene product] [SIGNOR; PMID 34199813]
UBA52+UBE2L6 complex activates [this gene product] [SIGNOR; PMID 34199813]
UBA52+UBE2M complex activates [this gene product] [SIGNOR; PMID 34199813]
UBA52+UBE2N complex activates [this gene product] [SIGNOR; PMID 34199813]
UBA52+UBE2NL complex activates [this gene product] [SIGNOR; PMID 34199813]
UBA52+UBE2Q1 complex activates [this gene product] [SIGNOR; PMID 34199813]
UBA52+UBE2Q2 complex activates [this gene product] [SIGNOR; PMID 34199813]
UBA52+UBE2R2 complex activates [this gene product] [SIGNOR; PMID 34199813]
UBA52+UBE2S complex activates [this gene product] [SIGNOR; PMID 34199813]
UBA52+UBE2T complex activates [this gene product] [SIGNOR; PMID 34199813]
UBA52+UBE2U complex activates [this gene product] [SIGNOR; PMID 34199813]
UBA52+UBE2V1 complex activates [this gene product] [SIGNOR; PMID 34199813]
UBA52+UBE2V2 complex activates [this gene product] [SIGNOR; PMID 34199813]
UBA52+UBE2W complex activates [this gene product] [SIGNOR; PMID 34199813]
UBA52+UBE2Z complex activates [this gene product] [SIGNOR; PMID 34199813]
UBB+UBE2A complex activates [this gene product] [SIGNOR; PMID 34199813]
UBB+UBE2B complex activates [this gene product] [SIGNOR; PMID 34199813]
UBB+UBE2C complex activates [this gene product] [SIGNOR; PMID 34199813]
UBB+UBE2D1 complex activates [this gene product] [SIGNOR; PMID 34199813]
UBB+UBE2D2 complex activates [this gene product] [SIGNOR; PMID 34199813]
UBB+UBE2D3 complex activates [this gene product] [SIGNOR; PMID 34199813]
UBB+UBE2D4 complex activates [this gene product] [SIGNOR; PMID 34199813]
UBB+UBE2E1 complex activates [this gene product] [SIGNOR; PMID 34199813]
UBB+UBE2E2 complex activates [this gene product] [SIGNOR; PMID 34199813]
UBB+UBE2E3 complex activates [this gene product] [SIGNOR; PMID 34199813]
UBB+UBE2G1 complex activates [this gene product] [SIGNOR; PMID 34199813]
UBB+UBE2G2 complex activates [this gene product] [SIGNOR; PMID 34199813]
UBB+UBE2H complex activates [this gene product] [SIGNOR; PMID 34199813]
UBB+UBE2I complex activates [this gene product] [SIGNOR; PMID 34199813]
UBB+UBE2J1 complex activates [this gene product] [SIGNOR; PMID 34199813]
UBB+UBE2J2 complex activates [this gene product] [SIGNOR; PMID 34199813]
UBB+UBE2K complex activates [this gene product] [SIGNOR; PMID 34199813]
UBB+UBE2L3 complex activates [this gene product] [SIGNOR; PMID 34199813]
UBB+UBE2L5 complex activates [this gene product] [SIGNOR; PMID 34199813]
UBB+UBE2L6 complex activates [this gene product] [SIGNOR; PMID 34199813]
UBB+UBE2M complex activates [this gene product] [SIGNOR; PMID 34199813]
UBB+UBE2N complex activates [this gene product] [SIGNOR; PMID 34199813]
UBB+UBE2NL complex activates [this gene product] [SIGNOR; PMID 34199813]
UBB+UBE2Q1 complex activates [this gene product] [SIGNOR; PMID 34199813]
UBB+UBE2Q2 complex activates [this gene product] [SIGNOR; PMID 34199813]
UBB+UBE2R2 complex activates [this gene product] [SIGNOR; PMID 34199813]
UBB+UBE2S complex activates [this gene product] [SIGNOR; PMID 34199813]
UBB+UBE2T complex activates [this gene product] [SIGNOR; PMID 34199813]
UBB+UBE2U complex activates [this gene product] [SIGNOR; PMID 34199813]
UBB+UBE2V1 complex activates [this gene product] [SIGNOR; PMID 34199813]
UBB+UBE2V2 complex activates [this gene product] [SIGNOR; PMID 34199813]
UBB+UBE2W complex activates [this gene product] [SIGNOR; PMID 34199813]
UBB+UBE2Z complex activates [this gene product] [SIGNOR; PMID 34199813]
UBC+UBE2A complex activates [this gene product] [SIGNOR; PMID 34199813]
UBC+UBE2B complex activates [this gene product] [SIGNOR; PMID 34199813]
UBC+UBE2C complex activates [this gene product] [SIGNOR; PMID 34199813]
UBC+UBE2D1 complex activates [this gene product] [SIGNOR; PMID 34199813]
UBC+UBE2D2 complex activates [this gene product] [SIGNOR; PMID 34199813]
UBC+UBE2D3 complex activates [this gene product] [SIGNOR; PMID 34199813]
UBC+UBE2D4 complex activates [this gene product] [SIGNOR; PMID 34199813]
UBC+UBE2E1 complex activates [this gene product] [SIGNOR; PMID 34199813]
UBC+UBE2E2 complex activates [this gene product] [SIGNOR; PMID 34199813]
UBC+UBE2E3 complex activates [this gene product] [SIGNOR; PMID 34199813]
UBC+UBE2G1 complex activates [this gene product] [SIGNOR; PMID 34199813]
UBC+UBE2G2 complex activates [this gene product] [SIGNOR; PMID 34199813]
UBC+UBE2H complex activates [this gene product] [SIGNOR; PMID 34199813]
UBC+UBE2I complex activates [this gene product] [SIGNOR; PMID 34199813]
UBC+UBE2J1 complex activates [this gene product] [SIGNOR; PMID 34199813]
UBC+UBE2J2 complex activates [this gene product] [SIGNOR; PMID 34199813]
UBC+UBE2K complex activates [this gene product] [SIGNOR; PMID 34199813]
UBC+UBE2L3 complex activates [this gene product] [SIGNOR; PMID 34199813]
UBC+UBE2L5 complex activates [this gene product] [SIGNOR; PMID 34199813]
UBC+UBE2L6 complex activates [this gene product] [SIGNOR; PMID 34199813]
UBC+UBE2M complex activates [this gene product] [SIGNOR; PMID 34199813]
UBC+UBE2N complex activates [this gene product] [SIGNOR; PMID 34199813]
UBC+UBE2NL complex activates [this gene product] [SIGNOR; PMID 34199813]
UBC+UBE2Q1 complex activates [this gene product] [SIGNOR; PMID 34199813]
UBC+UBE2Q2 complex activates [this gene product] [SIGNOR; PMID 34199813]
UBC+UBE2R2 complex activates [this gene product] [SIGNOR; PMID 34199813]
UBC+UBE2S complex activates [this gene product] [SIGNOR; PMID 34199813]
UBC+UBE2T complex activates [this gene product] [SIGNOR; PMID 34199813]
UBC+UBE2U complex activates [this gene product] [SIGNOR; PMID 34199813]
UBC+UBE2V1 complex activates [this gene product] [SIGNOR; PMID 34199813]
UBC+UBE2V2 complex activates [this gene product] [SIGNOR; PMID 34199813]
UBC+UBE2W complex activates [this gene product] [SIGNOR; PMID 34199813]
UBC+UBE2Z complex activates [this gene product] [SIGNOR; PMID 34199813]
AR (Androgen receptor) regulates transcription of [this gene product] [HTRIdb; PMID 20610535]
FOXP3 (Forkhead box protein P3) regulates transcription of [this gene product] [HTRIdb; PMID 20554955]

Intercellular roles and location: intracellular

Target: RNF157
Identifier: Q96PX1
Protein name: E3 ubiquitin ligase RNF157